MNXR206266: reaction in the MetaNetX namespace

Reaction: 1-Docosapentenoylglycerophosphocholine (Delta 4, 7, 10, 13, 16), Sn1-Lpc (22:5)-W6 + R total 2 position = Phosphatidylcholine + H2O
Not balanced or not checked.
Compounds:
- 1-Docosapentenoylglycerophosphocholine (Delta 4, 7, 10, 13, 16), Sn1-Lpc (22:5)-W6 (MNXM1560711; vmhM:pcholn2254_hs), C30H53NO7P, charge 1, SMILES CCCCCC=CCC=CCC=CCC=CCC=CCCC(=O)OCC(O)COP(=O)(O)OCC[N+](C)(C)C
- R total 2 position (MNXM1563867; vmhM:Rtotal2), CO2*, charge -1, SMILES [*]C(=O)[O-]
- Phosphatidylcholine (MNXM1564056; vmhM:pchol_hs), C10H18NO8P*2, charge 0, SMILES [*]C(=O)OCC(COP(=O)([O-])OCC[N+](C)(C)C)OC([*])=O
- H2O (WATER; mnx:WATER), H2O, charge 0, SMILES [H]O[H]

The same reaction in each source database:
- VMH PCHOLN2254_HSPLA2: Water + Phosphatidylcholine => h + R total 2 position + 1-Docosapentenoylglycerophosphocholine (Delta 4, 7, 10, 13, 16), Sn1-Lpc (22:5)-W6
